EC 1.14.13.25: methane monooxygenase (soluble) (BRENDA) (part 2 of 6)

Colby, J.; Dalton, H. Resolution of the methane mono-oxygenase of Methylococcus capsulatus (Bath) into three components. Purification and properties of component C, a flavoprotein (1978), Biochem. J., 171, 461-468.
Organisms: Methylococcus capsulatus, Methylococcus capsulatus Bath
Protein: Bath [Methylococcus capsulatus, Methylococcus capsulatus Bath]
Substrates and products: ethene + NAD(P)H + O2 -> epoxyethane + NAD(P)+ + H2O [Methylococcus capsulatus, Methylococcus capsulatus Bath]; methane + NAD(P)H + O2 -> methanol + NAD(P)+ + H2O [Methylococcus capsulatus, Methylococcus capsulatus Bath]
Cofactors: FAD (protein C, reductase component: contains 1 mol FAD per mol protein) [Methylococcus capsulatus]; NADH [Methylococcus capsulatus]
Metals and ions: Cu2+ (component C contains no copper) [Methylococcus capsulatus]; Iron (1.3-1.5 atoms iron per molecule) [Methylococcus capsulatus]
Specific activity: 5.71 µmol/min/mg (purified component C) [Methylococcus capsulatus]
Localisation: cytoplasm [Methylococcus capsulatus]
Subunits: enzyme system consists of 3 protein components A, B, C [Methylococcus capsulatus]; component A is a hydroxylase [Methylococcus capsulatus]
Molecular weight: enzyme system consists of 3 protein components A, B, C [Methylococcus capsulatus]; 42000 Da (component C) [Methylococcus capsulatus]
Thermal stability: 55 °C (protein A, 10 min) [Methylococcus capsulatus]
Storage: 0°C, protein C, loss of 60-90% of activity within 20 h [Methylococcus capsulatus]; 0°C, proteins A and B, stable for at least 24 h [Methylococcus capsulatus]
Purification: component C [Methylococcus capsulatus]

Fox, B.G.; Froland, W.A.; Dege, J.E.; Lipscomb, J.D. Methane monooxygenase from Methylosinus trichosporium OB3b. Purification and properties of a three-component system with high specific activity from a type II methanotroph (1989), J. Biol. Chem., 264, 10023-10033.
Organisms: Methylosinus trichosporium
Substrates and products: methane + NAD(P)H + O2 -> methanol + NAD(P)+ + H2O
Cofactors: FAD (protein C, reductase component: contains 1 mol FAD per mol protein); NADH
Metals and ions: Iron (a [2Fe-2S]cluster); Iron (contains hydroxo-bridged binuclear iron clusters); Iron (contains oxo-bridged binuclear iron clusters)
Specific activity: 26.1 µmol/min/mg (purified enzyme, substrate propene)
Molecular weight: 15800 Da (component B containing FAD and [Fe2-S2]-cluster, gel filtration); 39700 Da (component C NADH-reductase, gel filtration); 245000 Da (protein A hydroxylase, gel filtration)

Murrell, J.C.; Gilbert, B.; McDonald, I.R. Molecular biology and regulation of methane monooxygenase (2000), Arch. Microbiol., 173, 325-332.
Organisms: Methylococcus capsulatus, Methylococcus capsulatus Bath, Methylocystis sp., Methylomicrobium album, Methylomicrobium album BG8
Natural substrates and products: methane + duroquinol + O2 -> methanol + duroquinone + H2O [Methylococcus capsulatus, Methylomicrobium album, Methylocystis sp., Methylococcus capsulatus Bath, Methylomicrobium album BG8]; methane + reduced acceptor + H* + O2 -> methanol + acceptor + H2O [Methylococcus capsulatus, Methylomicrobium album, Methylocystis sp., Methylococcus capsulatus Bath, Methylomicrobium album BG8]; the sMMO enzyme has broad substrate specificity compared to pMMO [Methylococcus capsulatus, Methylomicrobium album, Methylocystis sp., Methylococcus capsulatus Bath, Methylomicrobium album BG8]
Inhibitors (-): Cu2+ (copper ions irreversibly inhibit the activity of sMMO in vivo and in vitro by inactivating the reductase component) [Methylococcus capsulatus, Methylocystis sp., Methylomicrobium album]
Expression: down-regulated (transcription of sMMO is arrested in cells exposed to high levels of copper ions and sMMO mRNA transcripts are not detected 15 min after the addition of CuSO4) [Methylococcus capsulatus, Methylomicrobium album, Methylocystis sp.]; up-regulated (the sMMO enzyme is expressed when cells are essentially starved for copper and the copper-to-biomass ratio is low (less than 0.0002 mM Cu2+)) [Methylococcus capsulatus, Methylomicrobium album, Methylocystis sp.]
Localisation: cytoplasm [Methylococcus capsulatus, Methylomicrobium album, Methylocystis sp.]
Cloning: expressed in Escherichia coli [Methylococcus capsulatus, Methylomicrobium album, Methylocystis sp.]
Names used: sMMO [Methylococcus capsulatus, Methylomicrobium album, Methylocystis sp.]; soluble methane monooxygenase [Methylococcus capsulatus, Methylomicrobium album, Methylocystis sp.]

Merkx, M.; Lippard, S.J. Why orfY? Characterization of MMOD, a long overlooked component of the soluble methane monooxygenase from Methylococcus capsulatus (Bath) (2002), J. Biol. Chem., 277, 5858-5865.
Organisms: Methylococcus capsulatus, Methylococcus capsulatus Bath
Protein: Bath [Methylococcus capsulatus, Methylococcus capsulatus Bath]
Reaction and mechanism: methane + NAD(P)H + H+ + O2 = methanol + NAD(P)+ + H2O (modeling of interaction between the different protein components of sMMO) [Methylococcus capsulatus]
Substrates and products: methane + NAD(P)H + O2 -> methanol + NAD(P)+ + H2O [Methylococcus capsulatus, Methylococcus capsulatus Bath]; propylene + NAD(P)H + O2 -> propylene oxide + NADP+ + H2O (enzyme form sMMO) [Methylococcus capsulatus, Methylococcus capsulatus Bath]
Cofactors: FAD (protein C, reductase component: contains 1 mol FAD per mol protein) [Methylococcus capsulatus]; component D contains no metal ions or organic cofactors [Methylococcus capsulatus]; NADH [Methylococcus capsulatus]
Inhibitors (-): sMMO is completely inhibited by monomeric component D, but not by dimeric, monomeric MMOD is interfering with the catalytically active complex between component A hydroxylase and component protein B [Methylococcus capsulatus]
Localisation: cytoplasm (cytoplasmatic, soluble enzyme form termed sMMO) [Methylococcus capsulatus]
Subunits: dimer (component D of sMMO: 2 * 12000, SDS-PAGE) [Methylococcus capsulatus]; sMMO consists of 4 components: a hydroxylase, a reductase, a protein B and a protein D [Methylococcus capsulatus]
Molecular weight: 12000 Da (component D of sMMO: 2 * 12000, SDS-PAGE) [Methylococcus capsulatus]; 24000 Da (component D of sMMO, forms homodimers, gel filtration) [Methylococcus capsulatus]
pH optimum: 7 (assay at) [Methylococcus capsulatus]; 7 (enzyme form sMMO) [Methylococcus capsulatus]
Temperature optimum: 25 °C (assay at) [Methylococcus capsulatus]; 25 °C (enzyme form sMMO) [Methylococcus capsulatus]
Stability: sMMO is more stable and easier to purify than pMMO [Methylococcus capsulatus]
Cloning: DNA sequence analysis [Methylococcus capsulatus]; overexpression of an additional protein component D of sMMO encoded by orfY as thioredoxin-fusion protein with His-Tag in Escherichia coli, protein component D is termed MMOD [Methylococcus capsulatus]
Purification: component D of sMMO recombinant from Escherichia coli as His-tagged thioredoxin-fusion protein, the thioredoxin is cleaved off during purification by factor Xa [Methylococcus capsulatus]
Names used: MMO [Methylococcus capsulatus]; pMMO (particulate, membrane-bound enzyme form) [Methylococcus capsulatus]; sMMO (soluble, cytoplasmic enzyme form) [Methylococcus capsulatus]

Lloyd, J.S.; Bhambra, A.; Murrell, J.C.; Dalton, H. Inactivation of the regulatory protein B of soluble methane monooxygenase from Methylococcus capsulatus (Bath) by proteolysis can be overcome by a Gly to Gln modification (1997), Eur. J. Biochem., 248, 72-79.
Organisms: Methylococcus capsulatus
Protein: enzyme form sMMO
Substrates and products: methane + NAD(P)H + O2 -> methanol + NAD(P)+ + H2O
Cofactors: NADH
Specific activity: recombinant shows higher activity than the wild-type
Localisation: cytoplasm (cytoplasmatic, soluble enzyme form termed sMMO)
Variants: G13Q (enhanced temperature stability compared to wild-type, site-directed mutagenesis); G13Q (sMMO, alteration of a cleavage site in component protein B); native parallel occurence of full length and 2 N-terminal truncated forms of regulatory component protein B of sMMO, truncated forms are inactive
Molecular weight: 15850 Da (component protein B of sMMO, mass spectrometry)
Cloning: expression of component protein B of sMMO as glutathione-S-transferase fusion protein in Escherichia coli
Purification: recombinant component protein B of sMMO as glutathione-S-transferase fusion protein from Escherichia coli
Names used: MMO; pMMO (particulate, membrane-bound enzyme form); sMMO (soluble, cytoplasmic enzyme form)

Lontoh, S.; DiSpirito, A.A.; Semrau, J.D. Dichloromethane and trichloroethylene inhibition of methane oxidation by the membrane-associated methane monooxygenase of Methylosinus trichosporium OB3b (1999), Arch. Microbiol., 171, 301-308.
Organisms: Methylosinus trichosporium
Natural substrates and products: formate + NAD(P)H + O2 -> ? (assay with whole cells)
Substrates and products: methane + NAD(P)H + O2 -> methanol + NAD(P)+ + H2O
Cofactors: NADH
Inhibitors (-): Acetylene (pMMO); Dichloromethane (competitively in presence of formate); different chlorinated hydrocarbons cause different inhibition patterns; trichlorethylene (non-competitively; pMMO)
Localisation: membrane (membrane-bound particulate enzyme form termed pMMO)
Names used: MMO; pMMO (particulate, membrane-bound enzyme form); sMMO (soluble, cytoplasmic enzyme form)

Grosse, S.; Laramee, L.; Wendlandt, K.D.; McDonald, I.R.; Miguez, C.B.; Kleber, H.P. Purification and characterization of the soluble methane monooxygenase of the type II methanotrophic bacterium Methylocystis sp. strain WI 14 (1999), Appl. Environ. Microbiol., 65, 3929-3935.
Organisms: Methylocystis sp., Methylocystis sp. WI 14
Protein: enzyme form sMMO; methanotroph type II [Methylocystis sp.]
Substrates and products: benzene + NAD(P)H + H+ + O2 -> phenol + NAD(P)+ + H2O [Methylocystis sp.]; bromobenzene + NAD(P)H + O2 -> bromophenol + NAD(P)+ + H2O (sMMO) [Methylocystis sp.]; butane + NAD(P)H + O2 -> 1-butanol + 2-butanol + NAD(P)+ + H2O (product: only 2-butanol, sMMO) [Methylocystis sp.]; butylene + NAD(P)H + O2 -> butylene oxide + NAD(P)+ + H2O (sMMO) [Methylocystis sp.]; chlorobenzene + NAD(P)H + O2 -> chlorophenol + NAD(P)+ + H2O (sMMO) [Methylocystis sp.]; chloronaphthalene + NAD(P)H + O2 -> chloronaphthol + NAD(P)+ + H2O (sMMO) [Methylocystis sp.]; chloropentane + NAD(P)H + O2 -> chloropentanol + NAD(P)+ + H2O (sMMO) [Methylocystis sp.]; cyclohexane + NAD(P)H + O2 -> cyclohexanol + NAD(P)+ + H2O (sMMO) [Methylocystis sp.]; cytochrome c + NAD(P)H + O2 -> reduced cytochrome c + NAD(P)+ + H2O (sMMO) [Methylocystis sp.]; diethyl ether + NAD(P)H + O2 -> ethanol + ethanal + NAD(P)+ + H2O (sMMO) [Methylocystis sp., Methylocystis sp. WI 14]; ethene + NAD(P)H + O2 -> epoxyethane + NAD(P)+ + H2O (sMMO) [Methylocystis sp., Methylocystis sp. WI 14]; fluorobenzene + NAD(P)H + O2 -> fluorophenol + NAD(P)+ + H2O (sMMO) [Methylocystis sp.]; heptane + NAD(P)H + O2 -> 1-heptanol + 2-heptanol + NAD(P)+ + H2O (sMMO; product: position of hydroxylation cannot be determined exactly) [Methylocystis sp.]; hexane + NAD(P)H + O2 -> 1-hexanol + 2-hexanol + NAD(P)+ + H2O (sMMO; product: position of hydroxylation cannot be determined exactly) [Methylocystis sp.]; methane + NAD(P)H + O2 -> methanol + NAD(P)+ + H2O [Methylocystis sp., Methylocystis sp. WI 14]; methane + NADH + H+ + O2 -> methanol + NAD+ + H2O [Methylocystis sp.]; sMMO expressed at low copper concentration shows low substrate specificity, while pMMO expressed at high copper concentration shows high substrate specificity [Methylocystis sp., Methylocystis sp. WI 14]; naphthalene + NAD(P)H + O2 -> alpha-naphthol + beta-naphthol + NAD(P)+ + H2O (sMMO) [Methylocystis sp.]; pentane + NAD(P)H + O2 -> 1-pentanol + 2-pentanol + NAD(P)+ + H2O (sMMO; product: position of hydroxylation cannot be determined exactly) [Methylocystis sp.]; propane + NAD(P)H + O2 -> 1-propanol + 2-propanol + NAD(P)+ + H2O (product: only 2-propanol, sMMO) [Methylocystis sp., Methylocystis sp. WI 14]; propylene + NAD(P)H + O2 -> propylene oxide + NADP+ + H2O (enzyme form sMMO) [Methylocystis sp.]; toluene + NAD(P)H + H+ + O2 -> cresol + NAD(P)+ + H2O (sMMO) [Methylocystis sp.]; xylene + NAD(P)H + O2 -> xylenol + NAD(P)+ + H2O (sMMO) [Methylocystis sp.]
Cofactors: NADH (in vivo only NADH can be the electron donor) [Methylocystis sp.]; NADPH (only in vitro) [Methylocystis sp.]
Metals and ions: Iron (3.6 mol of iron per mol of hydroxylase component A) [Methylocystis sp.]
Inhibitors (-): Co2+ (slightly, sMMO) [Methylocystis sp.]; Cu2+ (causes protein aggregation) [Methylocystis sp.]; Hg2+ (complete inhibition at 0.01 mM) [Methylocystis sp.]; Ni2+ (causes protein aggregation; sMMO) [Methylocystis sp.]; Zn2+ (causes protein aggregation; sMMO) [Methylocystis sp.]
KM: 0.0064 mM for NADH (sMMO component C reductase) [Methylocystis sp.]; 5.2 mM for NADPH (sMMO component C reductase) [Methylocystis sp.]
Specific activity: component protein B is involved in enzyme regulation and enhances the activity 10fold [Methylocystis sp.]; 0.0008 µmol/min/mg (sMMO, substrate chloronaphthalene) [Methylocystis sp.]; 0.0012 µmol/min/mg (sMMO, substrate naphthalene) [Methylocystis sp.]; 0.0039 µmol/min/mg (sMMO, substrate chloropentane) [Methylocystis sp.]; 0.0122 µmol/min/mg (sMMO, low copper growth concentration, growth substrate nitrate) [Methylocystis sp.]; 0.0191 µmol/min/mg (sMMO, substrate butylene) [Methylocystis sp.]; 0.0254 µmol/min/mg (sMMO, substrate propylene) [Methylocystis sp.]; 0.0336 µmol/min/mg (sMMO, substrate ethylene) [Methylocystis sp.]; 0.205 µmol/min/mg (sMMO, substrate diethylic ether) [Methylocystis sp.]; 0.334 µmol/min/mg (sMMO, substrate propane) [Methylocystis sp.]
Localisation: cytoplasm (enzyme from cells grown under conditions of low copper availability) [Methylocystis sp.]; cytoplasm (cytoplasmatic, soluble enzyme form termed sMMO) [Methylocystis sp.]
Subunits: component A of sMMO: 2 * 57000 + 2 * 43000 + 2 * 23000, alpha2beta2gamma2, SDS-PAGE [Methylocystis sp.]
Molecular weight: sMMO is a multicomponent enzyme consisting of a hydroxylase, a protein B and a reductase [Methylocystis sp.]; 18000 Da (component protein B of sMMO) [Methylocystis sp.]; 23000 Da (component A of sMMO: 2 * 57000 + 2 * 43000 + 2 * 23000, alpha2beta2gamma2, SDS-PAGE) [Methylocystis sp.]; 41000 Da (component C reductase of sMMO) [Methylocystis sp.]; 43000 Da (component A of sMMO: 2 * 57000 + 2 * 43000 + 2 * 23000, alpha2beta2gamma2, SDS-PAGE) [Methylocystis sp.]; 57000 Da (component A of sMMO: 2 * 57000 + 2 * 43000 + 2 * 23000, alpha2beta2gamma2, SDS-PAGE) [Methylocystis sp.]; 229000 Da (component A hydroxylase of sMMO) [Methylocystis sp.]
pH optimum: 7.2 (assay at) [Methylocystis sp.]
Stability: Fe2+ stabilizes component C of sMMO [Methylocystis sp.]
Storage: 4°C, sMMO component C reductase, 90% loss of activity after 120 h, can be restored by Fe2+ [Methylocystis sp.]; sMMO component A hydroxylase is very unstable, splits into inactive subunits when stored frozen even for short periods [Methylocystis sp.]; sMMO component protein B is stable when stored frozen [Methylocystis sp.]
Cloning: expression in Escherichia coli, determination of complete sMMO DNA gene sequence, phylogenetic analysis [Methylocystis sp.]
Purification: sMMO with all components [Methylocystis sp.]
Names used: pMMO (particulate, membrane-bound enzyme form) [Methylocystis sp.]; sMMO (soluble, cytoplasmic enzyme form) [Methylocystis sp.]

Jahng, D.; Wood, T.K. Metal ions and chloramphenicol inhibition of soluble methane monooxygenase from Methylosinus trichosporium OB3b (1996), Appl. Microbiol. Biotechnol., 45, 744-749.
Organisms: Methylosinus trichosporium
Protein: enzyme form sMMO
Substrates and products: methane + NAD(P)H + O2 -> methanol + NAD(P)+ + H2O
Cofactors: NADH; NADPH
Inhibitors (-): ammonium chloride (slightly); chloramphenicol (sMMO); Cu+ (soluble enzyme form sMMO); Cu2+ (soluble enzyme form, sMMO); Fe3+ (slightly, soluble enzyme form sMMO); methylamine (slightly); Ni2+ (sMMO); Zn2+ (sMMO)
Localisation: cytoplasm (enzyme from cells grown under conditions of low copper availability); cytoplasm (cytoplasmatic, soluble enzyme form termed sMMO)
Cloning: transcription of sMMO is repressed at Cu2+ concentration above 0.00086 mM per g dry cell weight
Purification: sMMO
Names used: MMO; pMMO (particulate, membrane-bound enzyme form); sMMO (soluble, cytoplasmic enzyme form)

Brandstetter, H.; Whittington, D.A.; Lippard, S.J.; Frederick, C.A. Mutational and structural analyses of the regulatory protein B of soluble methane monooxygenase from Methylococcus capsulatus (Bath) (1999), Chem. Biol., 6, 441-449.
Organisms: Methylococcus capsulatus, Methylococcus capsulatus Bath
Protein: Bath; enzyme form sMMO [Methylococcus capsulatus]; Bath [Methylococcus capsulatus Bath]
Reaction and mechanism: methane + NAD(P)H + H+ + O2 = methanol + NAD(P)+ + H2O (structural model for component protein B of sMMO) [Methylococcus capsulatus]
Substrates and products: methane + NAD(P)H + O2 -> methanol + NAD(P)+ + H2O [Methylococcus capsulatus, Methylococcus capsulatus Bath]
Cofactors: NADH [Methylococcus capsulatus]
Specific activity: 1.66 µmol/min/mg (sMMO protein B triple mutant G10A/G13Q/G16A) [Methylococcus capsulatus]; 2.284 µmol/min/mg (His-tagged sMMO protein B triple mutant G10A/G13Q/G16A) [Methylococcus capsulatus]; 3.99 µmol/min/mg (sMMO protein B mutant G13Q) [Methylococcus capsulatus]; 5.09 µmol/min/mg (sMMO, wild-type enzyme) [Methylococcus capsulatus]
Variants: G10A/G13Q/G16A (reduced activity) [Methylococcus capsulatus]; G10A/G13Q/G16A (His-tagged protein B of sMMO, triple mutant is resistant to degradation in contrast to the wild-type, N-terminus is responsible for unusual mobility in size exclusion chromatography and proteolytic sensitivity of protein B) [Methylococcus capsulatus]; G13Q (reduced activity) [Methylococcus capsulatus]; G13Q (sMMO, alteration of a cleavage site in component protein B) [Methylococcus capsulatus]
Molecular weight: protein B shows unusual behaviour in gel filtration [Methylococcus capsulatus]; 15850 Da (component protein B of sMMO, mass spectrometry) [Methylococcus capsulatus]
Cloning: expression of His-tagged triple mutant G10A/G13Q/G16A and G13Q mutant in Escherichia coli [Methylococcus capsulatus]
Purification: sMMO protein B wild-type and mutants recombinant from Escherichia coli by affinity chromatography, high salt concentration increases the binding stability between protein B and hydroxylase of sMMO [Methylococcus capsulatus]
Names used: MMO [Methylococcus capsulatus]; pMMO (particulate, membrane-bound enzyme form) [Methylococcus capsulatus]; sMMO (soluble, cytoplasmic enzyme form) [Methylococcus capsulatus]

Shinohara, Y.; Uchiyama, H.; Yagi, O.; Kusakabe, I. Purification and characterization of component B of a soluble methane monooxygenase from Methylocystis sp. M (1998), J. Ferment. Bioeng., 85, 37-42.
Organisms: Methylocystis sp.
Cofactors: component B has no prosthetic group
Metals and ions: Iron (component B of sMMO); sMMO contains no metal ions
Localisation: cytoplasm (cytoplasmatic, soluble enzyme form termed sMMO)
Subunits: dimer (component B: 2 * 15100, SDS-PAGE); sMMO is a multicomponent enzyme consisting of a hydroxylase, a protein B and a reductase
Molecular weight: sMMO is a multicomponent enzyme consisting of a hydroxylase, a protein B and a reductase; 15100 Da (component B: 2 * 15100, SDS-PAGE); 32000 Da (component B)
Thermal stability: N-terminal truncated sMMO component B increases the heat stability of the sMMO hydroxylase
Purification: component B of sMMO
Names used: pMMO (particulate, membrane-bound enzyme form); sMMO (soluble, cytoplasmic enzyme form); sMMO (multicomponent enzyme)

Brazeau, B.J.; Lipscomb, J.D. Key amino acid residues in the regulation of soluble methane monooxygenase catalysis by component B (2003), Biochemistry, 42, 5618-5631.
Organisms: Methylosinus trichosporium
Protein: OB3b
Substrates and products: ethane + NADH + O2 -> ethanol + NAD+ + H2O; furan + NADH + O2 -> ? + NAD+ + H2O; methane + NADH + O2 -> methanol + NAD+ + H2O; nitrobenzene + NADH + O2 -> nitrophenol + NAD+ + H2O
Cofactors: NADH
Localisation: soluble
Variants: T111Y (mutant enzyme with increased rate constant for the reaction of large substrates such as ethane, furan, and nitrobenzene with the reactive MMOH (regulatory componant of the enzyme) intermediate Q while decreasing the rate constant for the reaction with methane. The regiospecificity for nitrobenzene oxidation is altered and 10fold more T111Y than wild-type MMOB is required to maximize the rate of turnover)

Sazinsky, M.H.; Merkx, M.; Cadieux, E.; Tang, S.; Lippard, S.J. Preparation and X-ray structures of metal-free, dicobalt and dimanganese forms of soluble methane monooxygenase hydroxylase from Methylococcus capsulatus (Bath) (2004), Biochemistry, 43, 16263-16276.
Organisms: Methylococcus capsulatus, Methylococcus capsulatus Bath
Protein: Bath [Methylococcus capsulatus, Methylococcus capsulatus Bath]
Substrates and products: propylene + NADH + O2 -> propylene oxide + NAD+ + H2O [Methylococcus capsulatus, Methylococcus capsulatus Bath]
Cofactors: NADH [Methylococcus capsulatus]
Localisation: soluble [Methylococcus capsulatus]
Crystal structure: X-ray crystal structure of the apo, Mn(II)-soaked, and Co(II)-grown hydroxylase component of methane monooxygenase, determined at 2.3 A or greater resolution, reveal that the presence of metal ions is essential for the proper folding of helices E, F, and H of the alpha-subunit [Methylococcus capsulatus]

Astier, Y.; Balendra, S.; Hill, H.A.; Smith, T.J.; Dalton, H. Cofactor-independent oxygenation reactions catalyzed by soluble methane monooxygenase at the surface of a modified gold electrode (2003), Eur. J. Biochem., 270, 539-544.
Organisms: Methylococcus capsulatus
Substrates and products: cofactor-independent oxygenation reactions catalyzed by soluble methane monooxygenase at the surface of a modified gold electrode; products: (not stated)
Cofactors: cofactor-independent oxygenation reactions catalyzed by soluble methane monooxygenase at the surface of a modified gold electrode
Activators (+): catalase reduction current is enhanced by the presence of catalase ot if the reaction is performed in a flow-cell, probably because O2 is reduced to H2O2, by the hydroxylase component of the enzyme MMOH at the electrode surface and the H2O2 then inactivates the enzyme unless removed by catalase or a continous flow solution
Application: synthesis cofactor-independent oxygenation reactions catalyzed by soluble methane monooxygenase at the surface of a modified gold electrode. The electrochemically driven enzyme shows the same catalytic activity and regulation by the protein component B (MMOB) as the natural NAD(P)H-driven reaction and may have the potential for development into economic NAD(P)H-independent oxygenation catalyst
Names used: MMO

Lee, S.W.; Keeney, D.R.; Lim, D.H.; Dispirito, A.A.; Semrau, J.D. Mixed pollutant degradation by Methylosinus trichosporium OB3b expressing either soluble or particulate methane monooxygenase: can the tortoise beat the hare? (2006), Appl. Environ. Microbiol., 72, 7503-7509.
Organisms: Methylosinus trichosporium
Substrates and products: methane + trans-dichloroethylene + vinyl chloride + trichloroethylene + ? -> formaldehyde + ? (each of these compounds is completely degraded by sMMO-expressing cells when initial concentrations are either 0.01 or 0.03 mM); naphthalene + NADH + H+ -> alpha-naphthol + beta-naphthol + NAD+ + H2O
Metals and ions: does not require Cu2+
Inhibitors (-): Acetylene (complete inhibition at 0.1 mM)
Localisation: cytoplasm; soluble
Application: degradation (sMMO can be used for biodegradation of mixtures of chlorinated solvents, i.e., trichloroethylene, trans-dichloroethylene, and vinyl chloride. If the concentrations are increased to 0.1 mM, sMMO-expressing cells grow slower and degrade less of these pollutants in a shorter amount of time than pMMO)
Names used: sMMO; soluble methane monooxygenase

Liu, A.; Jin, Y.; Zhang, J.; Brazeau, B.J.; Lipscomb, J.D. Substrate radical intermediates in soluble methane monooxygenase (2005), Biochem. Biophys. Res. Commun., 338, 254-261.
Organisms: Methylosinus trichosporium
Protein: a type II methanotroph
Reaction and mechanism: methane + NAD(P)H + H+ + O2 = methanol + NAD(P)+ + H2O (reaction mechanism, substrate radical intermediates in the reaction of soluble methane monooxygenase, the reaction involves the conversion of the enzyme hydroxylase component, MMOH, diiron cluster to a strongly oxidizing bis-l-oxo-Fe(IV)2 species termed compound Q, that is capable of the fissure of stable CH bonds in methane and many other hydrocarbons)
Natural substrates and products: methane + NADH + O2 -> methanol + NAD+ + H2O
Substrates and products: 1,1,2,2-tetramethylcyclopropane + NADH + O2 -> ?; ethane + NADH + O2 -> ?; effects of spin-traps on MMO activity, overview; nitrobenzene + NADH + O2 -> nitrophenol + NAD+ + H2O (an electron is removed from nitrobenzene by Q in the first step of the reaction and then the bound hydroxyl radical formed in this process rebounds to form nitrophenol)
Cofactors: NADH
Specific activity: effects of spin-traps on MMO activity, spin trapping by 5,5-dimethyl-1-pyrroline N-oxide and alpha-4-pyridyl-1-oxide N-tert-butylnitrone, mechanism, overview
Localisation: soluble
pH optimum: 7.6 (assay at)
Temperature optimum: 23 °C (assay at)
Names used: MMO

Beauvais, L.G.; Lippard, S.J. Reactions of the diiron(IV) intermediate Q in soluble methane monooxygenase with fluoromethanes (2005), Biochem. Biophys. Res. Commun., 338, 262-266.
Organisms: Methylococcus capsulatus, Methylococcus capsulatus Bath
Reaction and mechanism: methane + NAD(P)H + H+ + O2 = methanol + NAD(P)+ + H2O (via diiron(IV) reaction intermediate Q, reaction mechanism of the soluble enzyme with different substrates, overview) [Methylococcus capsulatus]
Natural substrates and products: methane + NADH + O2 -> methanol + NAD+ + H2O (via diiron(IV) reaction intermediate Q, the decay rate of intermediate Q is substantially accelerated in the presence of fluuoromethane and difluoromethane) [Methylococcus capsulatus, Methylococcus capsulatus Bath]
Substrates and products: difluoromethane + NADH + O2 -> difluoromethanol + NAD+ + H2O (soluble enzyme) [Methylococcus capsulatus, Methylococcus capsulatus Bath]; fluoromethane + NADH + O2 -> fluoromethanol + NAD+ + H2O (soluble enzyme) [Methylococcus capsulatus, Methylococcus capsulatus Bath]; methane + NADH + O2 -> methanol + NAD+ + H2O [Methylococcus capsulatus, Methylococcus capsulatus Bath]; fluoroform is no substrate [Methylococcus capsulatus, Methylococcus capsulatus Bath]
Cofactors: NADH [Methylococcus capsulatus]
KM: soluble enzyme, stopped-flow transient kinetics, double-mixing stopped-flow optical spectroscopic measurements, difluoromethane exhibits a smaller second-order rate constant for reaction with intermediate Q compared to methane [Methylococcus capsulatus]
pH optimum: 7 (assay at) [Methylococcus capsulatus]
Temperature optimum: 20 °C (assay at) [Methylococcus capsulatus]
Cloning: expression in Escherichia coli [Methylococcus capsulatus]
Names used: MMO [Methylococcus capsulatus]

Ukaegbu, U.E.; Henery, S.; Rosenzweig, A.C. Biochemical characterization of MmoS, a sensor protein involved in copper-dependent regulation of soluble methane monooxygenase (2006), Biochemistry, 45, 10191-10198.
Organisms: Methylococcus capsulatus, Methylococcus capsulatus Bath
Natural substrates and products: methane + NADH + O2 -> methanol + NAD+ + H2O [Methylococcus capsulatus, Methylococcus capsulatus Bath]; the enzyme expresses the soluble enzyme form under copper limitation, and the membrane-bound particulate MMO at high copper-to-biomass ratio, mechanism of the copper switch involves a tetrameric 480 kDA sensor protein MmoS, encoded by gene mmoS, as part of a two-component signaling system, domain organization, MmoS contains a FAD cofactor, indirect regulation without binding of copper to MmoS, overview [Methylococcus capsulatus, Methylococcus capsulatus Bath]
Cofactors: NADH [Methylococcus capsulatus]
Metals and ions: copper (the enzyme expresses the soluble enzyme form under copper limitation, and the membrane-bound particulate MMO at high copper-to-biomass ratio, mechanism of the copper switch involves a tetrameric 480 kDA sensor protein MmoS, encoded by gene mmoS, as part of a two-component signaling system, domain organization, MmoS contains a FAD cofactor, indirect regulation without binding of copper to MmoS, overview) [Methylococcus capsulatus]
Localisation: soluble (soluble enzyme, sMMO) [Methylococcus capsulatus]
Names used: particulate methane monooxygenase [Methylococcus capsulatus]; pMMO [Methylococcus capsulatus]; sMMO [Methylococcus capsulatus]; soluble methane monooxygenase [Methylococcus capsulatus]

Zhang, J.; Lipscomb, J.D. Role of the C-terminal region of the B component of Methylosinus trichosporium OB3b methane monooxygenase in the regulation of oxygen activation (2006), Biochemistry, 45, 1459-1469.
Organisms: Methylosinus trichosporium
Reaction and mechanism: methane + NAD(P)H + H+ + O2 = methanol + NAD(P)+ + H2O (reaction cycle, via formation of the hydroperoxo intermediate compound P and the key reaction cycle intermediate compound Q, overview)
Natural substrates and products: methane + NAD(P)H + O2 -> methanol + NAD(P)+ + H2O
Cofactors: NADH
Metals and ions: Iron (active site diiron cluster)
KM: effects of the C-terminal region of the B component MMOB and the active site diiron cluster of sMMO on the steady-state turnover, stopped-flow transient kinetics of the reaction cycle of wild-type and mutant enzymes, overview, deuterium kinetic isotope effect for the reaction of Q with methane, overview
Variants: construction of deletion mutants of subunit MMOB missing 5, 8, and 13 C-terminal residues, the mutations cause progressive decreases in the maximum steady-state turnover number, as well as lower apparent rate constants for formation of the key reaction cycle intermediate compound Q, the deletions result in substantial uncoupling at or before the P intermediate due to competition between slow H2O2 release from one of the intermediates and the reaction that carries this intermediate on to the next step in the cycle, which is slowed by the mutation
pH optimum: 7-7.6 (assay at)
Temperature optimum: 25 °C (assay at)
Cloning: overexpression of enzyme component MMOB in Escherichia coli
Purification: recombinant enzyme component MMOB from Escherichia coli by solubilization from the 12000 x g pellet with 8 M urea, followed by dilution for enzyme refolding, and gel filtration
Renaturation: recombinant enzyme component MMOB from Escherichia coli is solubilized from the 12000 x g pellet with 8 M urea, followed by dilution to 1 mg/ml protein for enzyme refolding
Names used: sMMO; soluble methane monooxygenase

Zhang, J.; Wallar, B.J.; Popescu, C.V.; Renner, D.B.; Thomas, D.D.; Lipscomb, J.D. Methane monooxygenase hydroxylase and B component interactions (2006), Biochemistry, 45, 2913-2926.
Organisms: Methylosinus trichosporium
Natural substrates and products: methane + NAD(P)H + O2 -> methanol + NAD(P)+ + H2O
Cofactors: FAD (bound to the MMOR enzyme component); NADH
Metals and ions: [2Fe-2S] cluster (bound to the MMOR enzyme component)
KM: steady-state kinetics
Variants: A115C (site-directed mutagenesis of enzyme component MMOH, mobility and accessibility parameters for the spin-labeled MMOB mutants alone and in complex with MMOH in comparison to the wild-type enzyme, overview); A62C (site-directed mutagenesis of enzyme component MMOH, mobility and accessibility parameters for the spin-labeled MMOB mutants alone and in complex with MMOH in comparison to the wild-type enzyme, overview, the mutant MMOH-MMOB complex is perturbed by salts but not nonionic detergents); D71C (site-directed mutagenesis of enzyme component MMOH, mobility and accessibility parameters for the spin-labeled MMOB mutants alone and in complex with MMOH in comparison to the wild-type enzyme, overview); D87C (site-directed mutagenesis of enzyme component MMOH, mobility and accessibility parameters for the spin-labeled MMOB mutants alone and in complex with MMOH in comparison to the wild-type enzyme, overview); G119C (site-directed mutagenesis of enzyme component MMOH, mobility and accessibility parameters for the spin-labeled MMOB mutants alone and in complex with MMOH in comparison to the wild-type enzyme, overview); K15C (site-directed mutagenesis of enzyme component MMOH, mobility and accessibility parameters for the spin-labeled MMOB mutants alone and in complex with MMOH in comparison to the wild-type enzyme, overview); K44C (site-directed mutagenesis of enzyme component MMOH, mobility and accessibility parameters for the spin-labeled MMOB mutants alone and in complex with MMOH in comparison to the wild-type enzyme, overview); R133C (site-directed mutagenesis of enzyme component MMOH, mobility and accessibility parameters for the spin-labeled MMOB mutants alone and in complex with MMOH in comparison to the wild-type enzyme, overview); S109C (site-directed mutagenesis of enzyme component MMOH, mobility and accessibility parameters for the spin-labeled MMOB mutants alone and in complex with MMOH in comparison to the wild-type enzyme, overview); T111C (site-directed mutagenesis of enzyme component MMOH, mobility and accessibility parameters for the spin-labeled MMOB mutants alone and in complex with MMOH in comparison to the wild-type enzyme, overview); V39C (site-directed mutagenesis of enzyme component MMOH, mobility and accessibility parameters for the spin-labeled MMOB mutants alone and in complex with MMOH in comparison to the wild-type enzyme, overview); V68C (site-directed mutagenesis of enzyme component MMOH, mobility and accessibility parameters for the spin-labeled MMOB mutants alone and in complex with MMOH in comparison to the wild-type enzyme, overview); Y102C (site-directed mutagenesis of enzyme component MMOH, mobility and accessibility parameters for the spin-labeled MMOB mutants alone and in complex with MMOH in comparison to the wild-type enzyme, overview)
Subunits: interaction of the soluble methane monooxygenase regulatory component, MMOB, and the active site-bearing hydroxylase component, MMOH, spin labeling with 4-maleimido-2,2,6,6-tetramethyl-1-piperidinyloxy, high affinity of labeled MMOB for the oxidized MMOH decreases substantially with increasing pH and increasing ionic strength but is nearly unaffected by addition of nonionic detergents, the MMOB-MMOH complex is stabilized by electrostatic interactions, overview
pH optimum: 7.6 (assay at)
Temperature optimum: 25 °C (assay at)
Names used: sMMO; soluble methane monooxygenase